jellyfish bioluminescence (MetaCyc pathway; reactions matched in BKMS-react)

- no enzyme assigned: apoaequorin containing coelenterazine + dioxygen = aequorin
   note: natural substrates, generic
   ids: MetaCyc RXN-18860
- no enzyme assigned: apoaequorin + coelenterazine = apoaequorin containing coelenterazine
   note: natural substrates, generic
   ids: MetaCyc RXN-18861
- no enzyme assigned: aequorin + Ca2+ = aequorin 1,2-dioxetan-3-one
   note: natural substrates
   ids: MetaCyc RXN-18874
- no enzyme assigned: aequorin 1,2-dioxetan-3-one = excited state blue fluorescent protein + CO2
   note: natural substrates, protein
   ids: MetaCyc RXN-18862
- no enzyme assigned: excited state blue fluorescent protein + ground state green fluorescent protein = excited state green fluorescent protein + ground state blue fluorescent protein
   note: natural substrates, protein
   ids: MetaCyc RXN-18868
- no enzyme assigned: excited state green fluorescent protein = ground state green fluorescent protein + hnu
   note: natural substrates, generic, protein
   ids: MetaCyc RXN-18865
- no enzyme assigned: ground state blue fluorescent protein = apoaequorin + coelenteramide + Ca2+
   note: natural substrates, protein
   ids: MetaCyc RXN-18869
Gene names in square brackets are Swiss-Prot proteins with that EC number.